A human gene variant entry

## Variations
- mutations; OmimVar: 600528

## Networks
- beta-Oxidation in mitochondria (nt06020)

## Diseases
- Carnitine palmitoyltransferase I deficiency (H01981)

The variant described above: CPT1A deficiency
KEGG variant 1374v1, Homo sapiens
Type: Loss of function
Gene: CPT1A  carnitine O-palmitoyltransferase 1, liver isoform isoform 1

## References
- Gobin S et al. Organization of the human liver carnitine palmitoyltransferase 1 gene ( CPT1A) and identification of novel mutations in hypoketotic hypoglycaemia. Hum Genet 111:179-89 (2002) PMID:12189492
